Organism: Homo sapiens
Source: CORUM
Cell line: HEK293 cells
Purification: coimmunoprecipitation
Reference: PMID 12928435

Subunits (2):
- HCN3 (hyperpolarization activated cyclic nucleotide gated potassium channel 3): Potassium/sodium hyperpolarization-activated cyclic nucleotide-gated channel 3
- HCN4 (hyperpolarization activated cyclic nucleotide gated potassium channel 4): Potassium/sodium hyperpolarization-activated cyclic nucleotide-gated channel 4

Complex: HCN3-HCN4 complex
Functions: voltage-gated potassium channel activity; voltage-gated potassium channel complex
